Reaction: HPK (MNXM1371071) + NADPH (MNXM738702) = 2,6-dioxo-6-phenylhexanoate (MNXM4272) + NADP(+) (MNXM5)
Mass and charge balanced.

The same reaction in each source database:
- ModelSEED: NADP + 2,6-Dioxo-6-phenylhexanoate = NADPH + H+ + 2,6-Dioxo-6-phenylhexa-3-enoate

Names: 2,6-dioxo-6-phenylhexanoate:NADP+ delta2-oxidoreductase; R03463; 2-hydroxy-6-oxo-6-phenylhexa-2,4-dienoate reductase
EC numbers: 1.3.1.40 (2-hydroxy-6-oxo-6-phenylhexa-2,4-dienoate reductase)
Source identifiers: ModelSEED rxn02479
MetaNetX MNXR151447
